L-leucine biosynthesis in Escherichia coli O17:K52:H18 (strain UMN026 / ExPEC)

Class: Amino-acid biosynthesis

Sub-pathway: L-leucine from 3-methyl-2-oxobutanoate
Step 1 of 4: 2-isopropylmalate synthase, gene leuA (ECUMN_0076), UniProt B7N7U9, EC 2.3.3.13
  3-methyl-2-oxobutanoate + acetyl-CoA + H2O = (2S)-2-isopropylmalate + CoA + H(+) [RHEA:21524]
  Cofactors: Mn(2+)
  Location: Cytoplasm
  Evidence for the pathway: by sequence model
Step 2 of 4: 3-isopropylmalate dehydratase large subunit, gene leuC (ECUMN_0074), UniProt B7N7U7, EC 4.2.1.33
  (2R,3S)-3-isopropylmalate = (2S)-2-isopropylmalate [RHEA:32287]
  Cofactors: [4Fe-4S] cluster
  Evidence for the pathway: by sequence model
Step 2 of 4: 3-isopropylmalate dehydratase small subunit, gene leuD (ECUMN_0073), UniProt B7N7U6, EC 4.2.1.33
  (2R,3S)-3-isopropylmalate = (2S)-2-isopropylmalate [RHEA:32287]
  Function: Catalyzes the isomerization between 2-isopropylmalate and 3-isopropylmalate, via the formation of 2-isopropylmaleate.
  Evidence for the pathway: by sequence model
